OR10AD1 (Homo sapiens): relations recorded in Comparative Toxicogenomics Database
Pathway Commons computed the links between genes from records about chemicals. Many just mean that two genes share a chemical or a treatment in the cited papers.

OR10AD1 is affected by CGP 52608 [PMID 28238834]; aflatoxin B1 [PMID 27153756]; benzo[a]pyrene [PMID 27901495].
OR10AD1 is in a complex with RORA.